Regulog: His_leader - Vibrionales
Species: Vibrionales
Database: RegPrecise 3
Biological process: Histidine biosynthesis
Regulator family: RF00514
Regulator type: RNA regulatory element
Genomes: Vibrio vulnificus CMCP6 (8 genes); Vibrio parahaemolyticus RIMD 2210633 (8 genes); Vibrio cholerae O1 biovar eltor str. N16961 (8 genes); Photobacterium profundum SS9 (8 genes); Vibrio fischeri ES114 (8 genes); Vibrio angustum S14 (8 genes); Vibrio salmonicida LFI1238 (8 genes); Vibrio shilonii AK1 (8 genes); Vibrio splendidus LGP32 (8 genes); Vibrio harveyi ATCC BAA-1116 (8 genes)

Regulated gene orthologs, most conserved first:
- hisG (ATP phosphoribosyltransferase (EC 2.4.2.17)): 10 of 10 genomes (VV1_2920, VP1137, VC1132, PBPRA1092, VF_1012, VAS14_17946, VSAL_I1133, VSAK1_00185, VS_2026, VIBHAR_01830)
- hisD (Histidinol dehydrogenase (EC 1.1.1.23)): 10 of 10 genomes (VV1_2919, VP1138, VC1133, PBPRA1091, VF_1013, VAS14_17941, VSAL_I1134, VSAK1_00190, VS_2025, VIBHAR_01831)
- hisC (Histidinol-phosphate aminotransferase (EC 2.6.1.9)): 10 of 10 genomes (VV1_2918, VP1139, VC1134, PBPRA1090, VF_1014, VAS14_17936, VSAL_I1135, VSAK1_00195, VS_2024, VIBHAR_01832)
- hisB (Histidinol-phosphatase (EC 3.1.3.15) / Imidazoleglycerol-phosphate dehydratase (EC 4.2.1.19)): 10 of 10 genomes (VV1_2917, VP1140, VC1135, PBPRA1089, VF_1015, VAS14_17931, VSAL_I1136, VSAK1_00200, VS_2023, VIBHAR_01833)
- hisH (Imidazole glycerol phosphate synthase amidotransferase subunit (EC 2.4.2.-)): 10 of 10 genomes (VV1_2916, VP1141, VC1136, PBPRA1088, VF_1016, VAS14_17926, VSAL_I1137, VSAK1_00205, VS_2022, VIBHAR_01834)
- hisA (Phosphoribosylformimino-5-aminoimidazole carboxamide ribotide isomerase (EC 5.3.1.16)): 10 of 10 genomes (VV1_2915, VP1142, VC1137, PBPRA1087, VF_1017, VAS14_17921, VSAL_I1138, VSAK1_00210, VS_2021, VIBHAR_01835)
- hisF (Imidazole glycerol phosphate synthase cyclase subunit (EC 4.1.3.-)): 10 of 10 genomes (VV1_2914, VP1143, VC1138, PBPRA1086, VF_1018, VAS14_17916, VSAL_I1139, VSAK1_00215, VS_2020, VIBHAR_01836)
- hisI (Phosphoribosyl-AMP cyclohydrolase (EC 3.5.4.19) / Phosphoribosyl-ATP pyrophosphatase (EC 3.6.1.31)): 10 of 10 genomes (VV1_2913, VP1144, VC1139, PBPRA1085, VF_1019, VAS14_17911, VSAL_I1140, VSAK1_00220, VS_2019, VIBHAR_01837)
